Reaction: chlorophyllide a (MNXM1108184) + 2 H(+) (MNXM1) = pheophorbide a (MNXM1108548) + Mg(2+) (MNXM653)
Mass and charge balanced.
Compounds:
- chlorophyllide a (MNXM1108184; chebi:83348), C35H32MgN4O5, charge -2, SMILES C=CC1=C(C)C2=CC3=[N+]4C(=C5C6=C(C(=O)[C-]5C(=O)OC)C(C)=C5C=C7C(CC)=C(C)C8=[N+]7[Mg-2]4(N2C1=C8)N56)[C@@H](CCC(=O)[O-])[C@@H]3C
- H(+) (MNXM1; mnx:PROTON), H, charge 1, SMILES [H+]
- pheophorbide a (MNXM1108548; chebi:58687), C35H34N4O5, charge -2, SMILES C=CC1=C(C)/C2=C/C3=N/C(=C4\C5=C(C(=O)[C-]4C(=O)OC)C(C)=C(/C=C4\N=C(/C=C/1N2)C(C)=C4CC)N5)[C@@H](CCC(=O)[O-])[C@@H]3C
- Mg(2+) (MNXM653; chebi:18420), Mg, charge 2, SMILES [Mg+2]

The same reaction in each source database:
- Rhea: chlorophyllide a + 2 H(+) = pheophorbide a + Mg(2+)

Names: magnesium dechelatase
EC numbers: 4.99.1.10 (magnesium dechelatase)
Source identifiers: Rhea 52792
MetaNetX MNXR191342
